Curated chemical-gene interactions, Comparative Toxicogenomics Database
Organism: Homo sapiens

The compound results in decreased activity of protein:
- DIO2, DIO3 (PMID 30561685)
- DIO1 (PMID 29228274)

The compound affects the activity of protein:
- TP53 (PMID 35435491)

Interactions in context:
- [Sulfur co-treated with the compound co-treated with cyflufenamid] results in decreased expression of BAX mRNA (PMID 35564597)
- [Sulfur co-treated with the compound co-treated with metrafenone] results in decreased expression of BAX mRNA (PMID 35564597)
- [Sulfur co-treated with the compound co-treated with metrafenone] results in decreased expression of BCL2 mRNA (PMID 35564597)
- [Sulfur co-treated with the compound co-treated with metrafenone] results in decreased expression of NFE2L2 mRNA (PMID 35564597)

Effects on cell and tissue processes:
- [Sulfur co-treated with the compound co-treated with cyflufenamid] results in increased apoptotic process, in Hep G2 Cells (PMID 35564597)
- [Sulfur co-treated with the compound co-treated with cyflufenamid] results in increased apoptotic process, in A549 Cells (PMID 35564597)
- [Sulfur co-treated with the compound co-treated with metrafenone] results in increased apoptotic process, in Hep G2 Cells (PMID 35564597)
- [Sulfur co-treated with the compound co-treated with metrafenone] results in increased apoptotic process, in A549 Cells (PMID 35564597)
- [Sulfur co-treated with the compound co-treated with cyflufenamid] results in decreased cell population proliferation, in Hep G2 Cells (PMID 35564597)
- [Sulfur co-treated with the compound co-treated with metrafenone] results in decreased cell population proliferation, in Hep G2 Cells (PMID 35564597)
- [Sulfur co-treated with the compound co-treated with cyflufenamid] results in increased cellular metabolic process, in Hep G2 Cells (PMID 35564597)
- [Sulfur co-treated with the compound co-treated with metrafenone] results in increased cellular metabolic process, in Hep G2 Cells (PMID 35564597)
- the compound results in increased cellular response to DNA damage stimulus, in Spleen, Lymphocytes, Cell Line (PMID 19591892)
- [Sulfur co-treated with the compound co-treated with cyflufenamid] affects reactive oxygen species metabolic process, in Hep G2 Cells, Intracellular Space (PMID 35564597)
- [Sulfur co-treated with the compound co-treated with cyflufenamid] affects reactive oxygen species metabolic process, in A549 Cells, Intracellular Space (PMID 35564597)
- [[Sulfur co-treated with the compound co-treated with cyflufenamid] affects reactive oxygen species metabolic process] which results in decreased abundance of Reactive Oxygen Species, in Hep G2 Cells, Intracellular Space (PMID 35564597)
- [[Sulfur co-treated with the compound co-treated with cyflufenamid] affects reactive oxygen species metabolic process] which results in decreased abundance of Reactive Oxygen Species, in A549 Cells, Intracellular Space (PMID 35564597)
- [Sulfur co-treated with the compound co-treated with metrafenone] affects regulation of mitochondrial membrane potential, in A549 Cells, Mitochondria (PMID 35564597)

Compound: zoxamide (MeSH C451427)
